Pathway figure: Roles of Androgens in Humans: Biology, Metabolic Regulation and Health
Paper: PMC9569951
Candidate Homo sapiens genes, from OCR of the figure and alias matching: LCAT, SST, TH, AR
